Curated chemical-gene interactions, Comparative Toxicogenomics Database
Organism: Rattus norvegicus

The compound results in increased mutagenesis of gene:
- Abcg5, Adgrf4, Adra2b, Atrx, Avpr1a, Bdnf, Cckbr, Chrm5, Chrna6, Chrnd, Cysltr2, Dbh, Dcbld2, Drd1, Fshr, Grik1, Grm8, Grpr, Hsp90ab1, Htt, Kiss1r, Large1, Lhcgr, Msh2, Msh6, Myoc, Nlgn3, Nmur2, Nos1, Npy2r, Npy4r, Nr0b2, Nr1d1, Ntrk2, Nts, Oprl1, Oprm1, Pink1, Pmch, Pomt1, Reln, Rprd1a, Slc6a3, Slc6a4, Slc6a8, Syp, Th, Tp53 (PMID 16495775)
- Erbb2 (PMID 16651423)
- Hprt1 (PMID 22167886)
- Myo7a (PMID 15965244)
- Piga (PMID 20202993)

The compound results in increased expression of mRNA:
- Acadl, Actn4, Bax, Ccnd1, Ccng1, Cdkn1a, Chgb, Ephx1, Id1, Id3, Ina, Lgals3, Lum, Lxn, Mapk6, Mdm2, Mgat2, Pcna, Pdp1, Plaa, Ppia, Prim1, Prkar2b, Rb1, Sgk1, Snn, Sparc, Spp1, Ugcg (PMID 15954086)
- Mgmt (PMID 11599795)

The compound results in decreased expression of mRNA:
- Fdft1, Hmgcs1, Insig1, Lhx2, Nfix, Pttg1, Rab14, Scd (PMID 15954086)

The compound results in decreased lipidation of protein:
- Cd59b (PMID 27931811)

The compound results in increased mutagenesis of:
- Piga (PMID 21729764)

Interactions in context:
- [the compound results in increased mutagenesis of and results in decreased activity of PIGA protein] which affects the localization of CD59 protein (PMID 19965957)
- [the compound results in increased mutagenesis of PIGA gene] which results in decreased expression of CD59 protein (PMID 20202993)
- [the compound co-treated with chlorendic acid] results in decreased expression of GJB1 protein (PMID 1973356)
- [the compound co-treated with ciprofibrate] results in decreased expression of GJB1 protein (PMID 1973356)
- [the compound co-treated with Dioxins] results in decreased expression of GJB1 protein (PMID 1973356)
- [the compound co-treated with Phenobarbital] results in decreased expression of GJB1 protein (PMID 1973356)
- [the compound co-treated with pirinixic acid] results in decreased expression of GJB1 protein (PMID 1973356)
- [the compound co-treated with Tamoxifen] results in decreased expression of GJB1 protein (PMID 1973356)
- the compound results in increased mutagenesis of and results in decreased activity of PIGA protein (PMID 19965957, 27931811)

Effects on cell and tissue processes:
- the compound results in increased cellular response to DNA damage stimulus, in Spermatogonia (PMID 27059372)
- the compound results in decreased GPI anchor biosynthetic process, in Reticulocytes (PMID 27931811)

Compound: Ethylnitrosourea (MeSH D005038)
